Mir669a-6 (MGI:MGI:4834283)
GO-CAM causal activity model. Organism: Mus musculus.

Annotated activities:
- Mir669a-6 acts causally upstream of or within regulation of gene expression [direct assay: PMID 20708584]
- Mir669a-6 acts causally upstream of or within negative regulation of skeletal muscle cell differentiation [direct assay: PMID 21708977]